A biochemical reaction

## Equation
UDP-N-acetyl-alpha-D-glucosamine + beta-D-Galactosyl-(1->4)-N-acetyl-beta-D-glucosaminyl-R <=> UDP + N-Acetyl-beta-D-glucosaminyl-1,6-beta-D-galactosyl-1,4-N-acetyl-D-glucosaminyl-R

## Compounds
  UDP (C00015, C9H14N2O12P2)
  UDP-N-acetyl-alpha-D-glucosamine (C00043, C17H27N3O17P2)
  beta-D-Galactosyl-(1->4)-N-acetyl-beta-D-glucosaminyl-R (C00694, C14H24NO11R)
  N-Acetyl-beta-D-glucosaminyl-1,6-beta-D-galactosyl-1,4-N-acetyl-D-glucosaminyl-R (C04891)

## Substrate-product pairs
  UDP / UDP-N-acetyl-alpha-D-glucosamine (RC00005)
  beta-D-Galactosyl-(1->4)-N-acetyl-beta-D-glucosaminyl-R / N-Acetyl-beta-D-glucosaminyl-1,6-beta-D-galactosyl-1,4-N-acetyl-D-glucosaminyl-R (RC00059)

This reaction is UDP-N-acetyl-D-glucosamine:beta-D-galactosyl-1,4-N-acetyl-D-glucosaminide beta-1,6-N-acetyl-D-glucosaminyltransferase.
KEGG reaction R02790

## Enzymes
  2.4.1.165 N-acetylneuraminylgalactosylglucosyl-glucoside beta-1,4-N-acetylgalactosaminyltransferase (EC 2.4.1.150)

## Cross-references
  RHEA: 17416
